Target: EMC4
Organism: Homo sapiens
Identifier: Q5J8M3
Protein name: ER membrane protein complex subunit 4

Regulation collected from pathway and interaction resources:
- AR (Androgen receptor) regulates transcription of EMC4 [HTRIdb; PMID 20610535]

Intercellular roles and location: intracellular, transmembrane